MNXR204292: reaction in the MetaNetX namespace

Reaction: UDP + I-antigen = UDP-alpha-D-galactose + (Gal)3 (Glc)1 (GlcNAc)3 (Cer)1
Not balanced or not checked.
Compounds:
- UDP (MNXM1102128; chebi:58223), C9H11N2O12P2, charge -3, SMILES O=C1C=CN([C@@H]2O[C@H](COP(=O)([O-])OP(=O)([O-])[O-])[C@@H](O)[C@H]2O)C(=O)N1
- I-antigen (MNXM1563976; vmhM:galacglcgalacglcgal14acglcgalgluside_hs), C73H125N4O43*, charge 0, SMILES [*]C(=O)N[C@@H](CO[C@@H]1O[C@H](CO)[C@@H](O[C@@H]2O[C@H](CO)[C@H](O)[C@H](O[C@@H]3O[C@H](CO)[C@@H](O[C@@H]4O[C@H](CO[C@@H]5O[C@H](CO)[C@@H](O[C@@H]6O[C@H](CO)[C@H](O)[C@H](O)[C@H]6O)[C@H](O)[C@H]5NC(C)=O)[C@H](O)[C@H](O[C@@H]5O[C@H](CO)[C@@H](O[C@@H]6O[C@H](CO)[C@H](O)[C@H](O)[C@H]6O)[C@H](O)[C@H]5NC(C)=O)[C@H]4O)[C@H](O)[C@H]3NC(C)=O)[C@H]2O)[C@H](O)[C@H]1O)[C@H](O)/C=C/CCCCCCCCCCCCC
- UDP-alpha-D-galactose (MNXM1104754; chebi:66914), C15H22N2O17P2, charge -2, SMILES O=C1C=CN([C@@H]2O[C@H](COP(=O)([O-])OP(=O)([O-])O[C@H]3O[C@H](CO)[C@H](O)[C@H](O)[C@H]3O)[C@@H](O)[C@H]2O)C(=O)N1
- (Gal)3 (Glc)1 (GlcNAc)3 (Cer)1 (MNXM1563885; vmhM:acglcgalacglcgal14acglcgalgluside_hs), C53H92N3O28*, charge 0, SMILES [*]C(=O)NC(CO[C@@H]1O[C@H](CO)[C@@H](O[C@@H]2O[C@H](CO)[C@H](O)[C@H](O[C@@H]3O[C@H](CO)[C@@H](O[C@@H]4O[C@H](CO)[C@H](O)[C@H](O[C@@H]5O[C@H](CO)[C@@H](O)[C@H](O)[C@H]5NC(C)=O)[C@H]4O)[C@H](O)[C@H]3NC(C)=O)[C@H]2O)[C@H](O)[C@H]1O)C(O)/C=C/CCCCCCCCCCCCC

The same reaction in each source database:
- VMH B3GNT314g: UDP-D-galactose(2-) + (Gal)3 (Glc)1 (GlcNAc)3 (Cer)1 => h + UDP + I-antigen
